ROS Detoxification in Escherichia coli DH1
Subsystem of iEcDH1_1363, a genome-scale metabolic model of Escherichia coli DH1. It holds 2 reactions and 4 genes.
The model file names no subsystems; reactions are grouped by the subsystem or pathway that their identifiers have in BiGG, VMH, KEGG or MetaCyc, so a group may be only a fragment of its pathway.

- 2 Hydrogen peroxide → 2 H2O + O2 in the cytosol. Catalase (EC 1.11.1.21, 1.11.1.6), encoded by EcDH1_1910 or EcDH1_4043. Rhea 20309, 20310; KEGG R00009; MetaNetX MNXR96455. Closed in the default model.
- 2 H+ + 2 Superoxide anion → Hydrogen peroxide + O2 in the cytosol. Superoxide dismutase (EC 1.15.1.1), encoded by EcDH1_4076 or EcDH1_1984. Rhea 20696, 20699; KEGG R00275; MetaNetX MNXR104498. Closed in the default model.

Genes: EcDH1_1910, EcDH1_4043, EcDH1_4076, EcDH1_1984